RHEA:15385: 3-cyanoalanine hydratase

Enzyme classification: EC 4.2.1.65, 3-cyanoalanine hydratase
Equation: L-asparagine = 3-cyano-L-alanine + H2O
Participants:
- L-asparagine [L-asparagine zwitterion]: CHEBI:58048; formula C4H8N2O3, charge 0; SMILES NC(=O)C[C@H]([NH3+])C(=O)[O-]
- 3-cyano-L-alanine [3-cyano-L-alanine zwitterion]: CHEBI:77860; formula C4H6N2O2, charge 0; SMILES N#CC[C@H]([NH3+])C(=O)[O-]
- H2O [water]: CHEBI:15377; formula H2O, charge 0; SMILES O
Reaction SMILES (left to right): NC(=O)C[C@H]([NH3+])C(=O)[O-]>>N#CC[C@H]([NH3+])C(=O)[O-].[H]O[H]
Status: approved, chemically balanced.
Gene Ontology function: GO:0047558 3-cyanoalanine hydratase activity
Cross-references: MetaCyc 3-CYANOALANINE-HYDRATASE-RXN; KEGG R01267
Comment: RHEA:15385 part of RHEA:11188 Published in: Yanase, H., Sakai, T., Tonomuro, K. (1983). "Purification, crystallization and some properties of beta-cyano-L-alanine-degrading enzyme in Pseudomonas sp. 13." Agric. Biol. Chem. 47:473-482.

Enzymes curated in Swiss-Prot (4 proteins, 3 organisms):
- Lupinus angustifolius (Narrow-leaved blue lupine): NIT4B, Bifunctional nitrilase/nitrile hydratase NIT4B (Q3LRV4; experimental; PMID:16786295); NIT4A, Bifunctional nitrilase/nitrile hydratase NIT4A (Q5QGZ8; experimental; PMID:16786295)
- Arabidopsis thaliana (Mouse-ear cress): NIT4, Bifunctional nitrilase/nitrile hydratase NIT4 (P46011)
- Nicotiana tabacum (Common tobacco): NIT4A, Bifunctional nitrilase/nitrile hydratase NIT4A (Q42965)

Literature: PMID:4627358
